Organism: Homo sapiens

Complexes listed under this subunit:
TNFR2: [this subunit], TNFSF10 [SPIKE]

Subunit: TNFRSF1B